Pertussis Toxin
Rattus norvegicus, Comparative Toxicogenomics Database, MeSH D037342

Pertussis Toxin results in increased expression of mRNA:
- Sod2 (PMID 8200984)
- Th (PMID 18992715)

Pertussis Toxin results in increased secretion of protein:
- Gast (PMID 19208342)

Pertussis Toxin results in decreased expression of protein:
- Sod2 (PMID 8200984)

Interactions in context:
- Pertussis Toxin inhibits the reaction [Bromocriptine results in increased activity of ABCB1B promoter] (PMID 9111066)
- Pertussis Toxin promotes the reaction [[Salmeterol Xinafoate binds to and results in increased activity of ADRB2 protein] which results in decreased susceptibility to Phenylephrine] (PMID 16474418)
- Pertussis Toxin promotes the reaction [[Terbutaline binds to and results in increased activity of ADRB2 protein] which results in decreased susceptibility to Phenylephrine] (PMID 16474418)
- Pertussis Toxin inhibits the reaction [[Hydrogen Peroxide co-treated with RLN2 protein] results in increased phosphorylation of AKT1 protein] (PMID 17204550)
- Pertussis Toxin inhibits the reaction [Progesterone results in increased phosphorylation of AKT1 protein] (PMID 28324061)
- Pertussis Toxin inhibits the reaction [dehydroepiandrosterone-bovine serum albumin results in increased expression of BCL2 protein] (PMID 16407456)
- Pertussis Toxin inhibits the reaction [Dehydroepiandrosterone results in increased expression of BCL2 protein] (PMID 16407456)
- Pertussis Toxin inhibits the reaction [Dehydroepiandrosterone Sulfate results in increased expression of BCL2 protein] (PMID 16407456)
- Pertussis Toxin inhibits the reaction [dehydroepiandrosterone-bovine serum albumin results in increased expression of BCL2L1 protein] (PMID 16407456)
- Pertussis Toxin inhibits the reaction [Dehydroepiandrosterone results in increased expression of BCL2L1 protein] (PMID 16407456)
- Pertussis Toxin inhibits the reaction [Dehydroepiandrosterone Sulfate results in increased expression of BCL2L1 protein] (PMID 16407456)
- Pertussis Toxin inhibits the reaction [[3-(2-hydroxy-4-(1,1-dimethylheptyl)phenyl)-4-(3-hydroxypropyl)cyclohexanol binds to and results in increased activity of CNR1 protein] inhibits the reaction [Potassium results in increased transport of Calcium]] (PMID 14973253)
- Pertussis Toxin inhibits the reaction [[N'-((3Z)-1-(1-hexyl)-2-oxo-1,2-dihydro-3H-indol-3-ylidene)benzohydrazide co-treated with CNR2 protein] results in increased phosphorylation of MAPK1 protein] (PMID 20522703)
- Pertussis Toxin inhibits the reaction [[N'-((3Z)-1-(1-hexyl)-2-oxo-1,2-dihydro-3H-indol-3-ylidene)benzohydrazide co-treated with CNR2 protein] results in increased phosphorylation of MAPK3 protein] (PMID 20522703)
- Pertussis Toxin inhibits the reaction [[1-(4-(6-bromobenzo(1,3)dioxol-5-yl)-3a,4,5,9b-tetrahydro-3H-cyclopenta(c)quinolin-8-yl)ethanone binds to and results in increased activity of GPER1 protein] which results in increased activity of SLC1A2 protein] (PMID 22645130)
- Pertussis Toxin inhibits the reaction [[1-(4-(6-bromobenzo(1,3)dioxol-5-yl)-3a,4,5,9b-tetrahydro-3H-cyclopenta(c)quinolin-8-yl)ethanone binds to and results in increased activity of GPER1 protein] which results in increased expression of SLC1A2 protein] (PMID 22645130)
- Pertussis Toxin inhibits the reaction [[imetit results in increased activity of HRH3 protein] inhibits the reaction [Colforsin results in increased abundance of Cyclic AMP]] (PMID 21276809)
- Pertussis Toxin inhibits the reaction [N-(piperidin-1-yl)-1-(2,4-dichlorophenyl)-1,4-dihydro-6-methylindeno(1,2-c)pyrazole-3-carboxamide results in increased expression of HTR2A mRNA] (PMID 22791651)
- Pertussis Toxin inhibits the reaction [N-(piperidin-1-yl)-1-(2,4-dichlorophenyl)-1,4-dihydro-6-methylindeno(1,2-c)pyrazole-3-carboxamide results in increased expression of HTR2A protein] (PMID 22791651)
- Pertussis Toxin inhibits the reaction [2-chloro-N(6)cyclopentyladenosine results in increased phosphorylation of MAPK1 protein] (PMID 17293559)
- Pertussis Toxin inhibits the reaction [4-ethylphenol results in increased phosphorylation of MAPK1 protein] (PMID 22230296)
- Pertussis Toxin inhibits the reaction [4-propylphenol results in increased phosphorylation of MAPK1 protein] (PMID 22230296)
- Pertussis Toxin inhibits the reaction [bisphenol A results in increased phosphorylation of MAPK1 protein] (PMID 22230296)
- Pertussis Toxin inhibits the reaction [Estradiol results in increased phosphorylation of MAPK1 protein] (PMID 22230296)
- Pertussis Toxin inhibits the reaction [Estriol results in increased phosphorylation of MAPK1 protein] (PMID 22230296)
- Pertussis Toxin inhibits the reaction [Estrone results in increased phosphorylation of MAPK1 protein] (PMID 22230296)
- Pertussis Toxin inhibits the reaction [LY 379268 results in increased phosphorylation of MAPK1 protein] (PMID 17293559)
- Pertussis Toxin inhibits the reaction [lysophosphatidic acid results in increased phosphorylation of MAPK1 protein] (PMID 11243883, 15081308)
- Pertussis Toxin inhibits the reaction [Tetradecanoylphorbol Acetate results in increased phosphorylation of MAPK1 protein] (PMID 22230296)
- Pertussis Toxin inhibits the reaction [2-chloro-N(6)cyclopentyladenosine results in increased phosphorylation of MAPK3 protein] (PMID 17293559)
- Pertussis Toxin inhibits the reaction [4-ethylphenol results in increased phosphorylation of MAPK3 protein] (PMID 22230296)
- Pertussis Toxin inhibits the reaction [4-propylphenol results in increased phosphorylation of MAPK3 protein] (PMID 22230296)
- Pertussis Toxin inhibits the reaction [bisphenol A results in increased phosphorylation of MAPK3 protein] (PMID 22230296)
- Pertussis Toxin inhibits the reaction [Estradiol results in increased phosphorylation of MAPK3 protein] (PMID 22230296)
- Pertussis Toxin inhibits the reaction [Estriol results in increased phosphorylation of MAPK3 protein] (PMID 22230296)
- Pertussis Toxin inhibits the reaction [Estrone results in increased phosphorylation of MAPK3 protein] (PMID 22230296)
- Pertussis Toxin inhibits the reaction [LY 379268 results in increased phosphorylation of MAPK3 protein] (PMID 17293559)
- Pertussis Toxin inhibits the reaction [lysophosphatidic acid results in increased phosphorylation of MAPK3 protein] (PMID 11243883, 15081308)
- Pertussis Toxin inhibits the reaction [Tetradecanoylphorbol Acetate results in increased phosphorylation of MAPK3 protein] (PMID 22230296)
- Pertussis Toxin inhibits the reaction [Testosterone results in increased expression of MYH4 mRNA] (PMID 21374593)
- Pertussis Toxin inhibits the reaction [Testosterone results in increased expression of MYH4 protein] (PMID 21374593)
- Pertussis Toxin inhibits the reaction [Testosterone results in increased expression of MYOG mRNA] (PMID 21374593)
- Pertussis Toxin inhibits the reaction [Testosterone results in increased expression of MYOG protein] (PMID 21374593)
- Pertussis Toxin inhibits the reaction [lysophosphatidic acid results in increased expression of NPPA protein] (PMID 15081308)
- Pertussis Toxin inhibits the reaction [Histamine results in increased expression of NTF3 protein] (PMID 21276809)
- Pertussis Toxin inhibits the reaction [imetit results in increased expression of NTF3 protein] (PMID 21276809)
- Pertussis Toxin inhibits the reaction [lysophosphatidic acid results in increased activity of PAK1 protein] (PMID 11855845)
- Pertussis Toxin inhibits the reaction [Testosterone results in increased expression of PCNA mRNA] (PMID 21374593)
- Pertussis Toxin inhibits the reaction [lysophosphatidic acid results in increased activity of PLD1 protein] (PMID 11243883)
- Pertussis Toxin inhibits the reaction [Progesterone inhibits the reaction [bisphenol A results in increased phosphorylation of PLN protein]] (PMID 28324061)
- Pertussis Toxin inhibits the reaction [Octreotide results in decreased secretion of PRL protein] (PMID 1322274)
- Pertussis Toxin inhibits the reaction [Estradiol results in increased expression of SLC1A2 protein] (PMID 22645130)
- Lipopolysaccharides inhibits the reaction [Pertussis Toxin results in decreased expression of SOD2 protein] (PMID 8200984)
- Pertussis Toxin inhibits the reaction [Oxygen results in increased expression of SOD2 mRNA] (PMID 8200984)
- Pertussis Toxin inhibits the reaction [Oxygen results in increased expression of SOD2 protein] (PMID 8200984)
- Pertussis Toxin inhibits the reaction [dehydroepiandrosterone-bovine serum albumin results in increased phosphorylation of SRC protein] (PMID 16407456)
- Pertussis Toxin inhibits the reaction [Dehydroepiandrosterone results in increased phosphorylation of SRC protein] (PMID 16407456)
- Pertussis Toxin affects the reaction [3-(2-hydroxy-4-(1,1-dimethylheptyl)phenyl)-4-(3-hydroxypropyl)cyclohexanol results in increased expression of TH mRNA] (PMID 18992715)
- Pertussis Toxin inhibits the reaction [HU 211 results in decreased expression of TH mRNA] (PMID 18992715)

Effects on cell and tissue processes:
- Pertussis Toxin inhibits the reaction [N(6)-cyclopentyladenosine inhibits the reaction [Hydrogen Peroxide results in increased apoptotic process]], in Myoblasts, Cardiac, Cell Line (PMID 35901927)
- Pertussis Toxin results in increased apoptotic process, in Heart Ventricles, Muscle Cells (PMID 10577992)
- Pertussis Toxin inhibits the reaction [Progesterone inhibits the reaction [bisphenol A results in increased cardiac muscle cell contraction]], in Heart Ventricles, Myocytes, Cardiac (PMID 28324061)
- Pertussis Toxin inhibits the reaction [Morphine results in increased cell chemotaxis], in Microglia, Cells, Cultured (PMID 15647486)
- Pertussis Toxin inhibits the reaction [Octreotide results in decreased cell population proliferation], in Pituitary Gland, Tumor Cells, Cultured (PMID 1322274)
- Pertussis Toxin inhibits the reaction [16,16-Dimethylprostaglandin E2 inhibits the reaction [[Epinephrine co-treated with Glucagon] results in increased glycogen catabolic process]], in Hepatocytes, Cells, Cultured (PMID 3238002)
- Pertussis Toxin inhibits the reaction [16,16-Dimethylprostaglandin E2 inhibits the reaction [[Epinephrine co-treated with Isoproterenol] results in increased glycogen catabolic process]], in Hepatocytes, Cells, Cultured (PMID 3238002)
- Pertussis Toxin inhibits the reaction [16,16-Dimethylprostaglandin E2 inhibits the reaction [[Epinephrine co-treated with Propranolol] results in increased glycogen catabolic process]], in Hepatocytes, Cells, Cultured (PMID 3238002)
- Pertussis Toxin inhibits the reaction [Dinoprostone inhibits the reaction [[Epinephrine co-treated with Glucagon] results in increased glycogen catabolic process]], in Hepatocytes, Cells, Cultured (PMID 3238002)
- Pertussis Toxin inhibits the reaction [Dinoprostone inhibits the reaction [[Epinephrine co-treated with Isoproterenol] results in increased glycogen catabolic process]], in Hepatocytes, Cells, Cultured (PMID 3238002)
- Pertussis Toxin inhibits the reaction [Dinoprostone inhibits the reaction [[Epinephrine co-treated with Propranolol] results in increased glycogen catabolic process]], in Hepatocytes, Cells, Cultured (PMID 3238002)
- Pertussis Toxin inhibits the reaction [arcaine results in increased histamine secretion mediated by immunoglobulin], in Mast Cells (PMID 10431764)
- Pertussis Toxin inhibits the reaction [Polyethyleneimine results in increased histamine secretion mediated by immunoglobulin], in Mast Cells, Cells, Cultured (PMID 1692096)
- Pertussis Toxin inhibits the reaction [Spermine results in increased histamine secretion mediated by immunoglobulin], in Mast Cells (PMID 10431764)
- Pertussis Toxin inhibits the reaction [Melatonin inhibits the reaction [Isoproterenol results in increased lipid catabolic process]], in Abdomen, Adipocytes, Cells, Cultured (PMID 11517154)
- Pertussis Toxin inhibits the reaction [[p-Methoxy-N-methylphenethylamine co-treated with Quercetin] results in increased phosphatidylinositol catabolic process], in Basophils, Cell Line, Tumor (PMID 9590266)
- Pertussis Toxin inhibits the reaction [[[p-Methoxy-N-methylphenethylamine co-treated with Quercetin] results in increased phosphatidylinositol catabolic process] which results in increased abundance of Inositol Phosphates], in Basophils, Cell Line, Tumor (PMID 9590266)
- Pertussis Toxin inhibits the reaction [2-chloro-N(6)cyclopentyladenosine inhibits the reaction [[Oxygen deficiency co-treated with Glucose deficiency] results in increased positive regulation of apoptotic process]], in Astrocytes, Cells, Cultured (PMID 17293559)
- Pertussis Toxin inhibits the reaction [LY 379268 inhibits the reaction [[Oxygen deficiency co-treated with Glucose deficiency] results in increased positive regulation of apoptotic process]], in Astrocytes, Cells, Cultured (PMID 17293559)
- Pertussis Toxin inhibits the reaction [[p-Methoxy-N-methylphenethylamine co-treated with Quercetin] results in increased positive regulation of basophil degranulation], in Basophils, Cell Line, Tumor (PMID 9590266)
- Pertussis Toxin inhibits the reaction [Morphine results in increased positive regulation of cell size], in Microglia, Cells, Cultured (PMID 15647486)
- Pertussis Toxin inhibits the reaction [ciproxifan inhibits the reaction [4-Aminopyridine results in increased positive regulation of glutamate secretion, neurotransmission]], in Hippocampus, Synaptosomes (PMID 28132918)
- Pertussis Toxin results in increased protein oxidation, in Lung (PMID 8200984)
- Pertussis Toxin inhibits the reaction [N(6)-cyclopentyladenosine inhibits the reaction [[Hydrogen Peroxide affects reactive oxygen species metabolic process] which results in increased abundance of Reactive Oxygen Species]], in Myoblasts, Cardiac, Cell Line, Intracellular Space (PMID 35901927)
- Pertussis Toxin inhibits the reaction [N(6)-cyclopentyladenosine inhibits the reaction [[Hydrogen Peroxide affects reactive oxygen species metabolic process] which results in increased abundance of Reactive Oxygen Species]], in Myoblasts, Cardiac, Cell Line, Mitochondria (PMID 35901927)
- Pertussis Toxin affects the reaction [Melatonin affects regulation of membrane potential], in Pituitary Gland, Cells, Cultured (PMID 1322288)
- Pertussis Toxin inhibits the reaction [sphingosine phosphorylcholine results in increased renal sodium excretion], in Kidney (PMID 16521006)
- Pertussis Toxin inhibits the reaction [amurensin G affects vasodilation], in Aorta, Thoracic (PMID 22982565)
